ADAMTS14: pathway-derived functional interactions
Reactome functional interaction network. Organism: Homo sapiens.

ADAMTS14 acts on [catalysis] COL11A1, COL11A2, COL1A1, COL1A2, COL24A1, COL27A1, COL2A1, COL3A1, COL5A1, COL5A2, COL5A3.